N(4)-(alpha-D-Man-(1->3)-[alpha-D-Man-(1->2)-alpha-D-Man-(1->3)-[alpha-D-Man-(1->6)]-alpha-D-Man-(1->6)]-beta-D-Man-(1->4)-beta-D-GlcNAc-(1->4)-beta-D-GlcNAc)-L-asparaginyl-[protein] (N-glucan mannose isomer 6A1,2B2) (cpd42672) in ModelSEED biochemistry

Formed in:
- H2O + N(4)-(alpha-D-Man-(1->2)-alpha-D-Man-(1->3)-[alpha-D-Man-(1->2)-alpha-D-Man-(1->3)-[alpha-D-Man-(1->6)]-alpha-D-Man-(1->6)]-beta-D-Man-(1->4)-beta-D-GlcNAc-(1->4)-beta-D-GlcNAc)-L-asparaginyl-[protein] (N-glucan mannose isomer 7A1,2,3B2) <=> beta-D-Mannose + N(4)-(alpha-D-Man-(1->3)-[alpha-D-Man-(1->2)-alpha-D-Man-(1->3)-[alpha-D-Man-(1->6)]-alpha-D-Man-(1->6)]-beta-D-Man-(1->4)-beta-D-GlcNAc-(1->4)-beta-D-GlcNAc)-L-asparaginyl-[protein] (N-glucan mannose isomer 6A1,2B2) (rxn54010)
Consumed in:
- H2O + N(4)-(alpha-D-Man-(1->3)-[alpha-D-Man-(1->2)-alpha-D-Man-(1->3)-[alpha-D-Man-(1->6)]-alpha-D-Man-(1->6)]-beta-D-Man-(1->4)-beta-D-GlcNAc-(1->4)-beta-D-GlcNAc)-L-asparaginyl-[protein] (N-glucan mannose isomer 6A1,2B2) <=> beta-D-Mannose + N(4)-(alpha-D-Man-(1->3)-[alpha-D-Man-(1->3)-[alpha-D-Man-(1->6)]-alpha-D-Man-(1->6)]-beta-D-Man-(1->4)-beta-D-GlcNAc-(1->4)-beta-D-GlcNAc)-L-asparaginyl-[protein] (N-glucan mannose isomer 5A1,2) (rxn54011)